Organism: Homo sapiens
Source: CORUM
Cell line: HeLa cells
Purification: coimmunoprecipitation
Reference: PMID 15148359

Subunits (7):
- SMARCA5 (SNF2 related chromatin remodeling ATPase 5): SWI/SNF-related matrix-associated actin-dependent regulator of chromatin subfamily A member 5
- DNMT3B (DNA methyltransferase 3 beta): DNA (cytosine-5)-methyltransferase 3B
- SIN3A (SIN3 transcription regulator family member A): Paired amphipathic helix protein Sin3a
- SMC4 (structural maintenance of chromosomes 4): Structural maintenance of chromosomes protein 4
- KIF4A (kinesin family member 4A): Chromosome-associated kinesin KIF4A
- SMC2 (structural maintenance of chromosomes 2): Structural maintenance of chromosomes protein 2
- HDAC1 (histone deacetylase 1): Histone deacetylase 1

Complex: DNMT3B complex
Functions: mitotic cell cycle; M phase; chromosome; DNA topological change; chromosome segregation; DNA-methyltransferase activity; chromosome organization
Disease: The DNA methyltransferase DNMT3B is frequently overexpressed in tumor cells and is mutated in immunodeficiency, centromere instability and facial anomalies (ICF) syndrome.
